Indole-3-acetonitrile glutathione transferase (Glutathione S-transferase F6, GSTF6, UniProt P42760)

Organism: Arabidopsis thaliana
EC: 2.5.1.18

Function:
Involved in camalexin biosynthesis by probably catalyzing the conjugation of GSH with indole-3-acetonitrile (IAN). May be involved in the conjugation of reduced glutathione to a wide number of exogenous and endogenous hydrophobic electrophiles and have a detoxification role against certain herbicides.

Reactions catalysed:
Dehydro(indole-3-yl)acetonitrile + Glutathione => (glutathion-S-yl)(1H-indol-3-yl)acetonitrile